XRCC5 (Homo sapiens): relations recorded in Comparative Toxicogenomics Database
Pathway Commons computed the links between genes from records about chemicals. Many just mean that two genes share a chemical or a treatment in the cited papers.

XRCC5 has its expression controlled by NAT10 [PMID 35877022]; TP53 [PMID 32905825].
XRCC5 has its state changed by AGL [PMID 22926048, 24700805]; AHR [PMID 8738555, 22926048]; DEK [PMID 22926048, 28558019]; ESR1 [PMID 22926048, 31520823]; FAM66C [PMID 22926048, 34418280]; FGF21 [PMID 15902306, 22926048]; G3BP1 [PMID 22926048, 35945655]; HNF1B [PMID 22926048, 32623698]; IGF1 [PMID 22926048, 29330302]; INS [PMID 3511099, 7956951, 8725009, 8895337, 9589670, 11162573 and 20 more]; KCND2 [PMID 22926048, 34418280]; LPL [PMID 20628023, 22926048]; MIR23B [PMID 22926048, 34418280]; NAT2 [PMID 22926048]; NR0B2 [PMID 22062806, 22926048]; NR1I2 [PMID 22926048, 24204015, 26616219]; NUPR1 [PMID 16822955, 22926048]; OGA; PKM [PMID 22574221, 22926048]; PON2 [PMID 16185677, 22926048]; PPARA [PMID 20404010, 22926048]; PPARG [PMID 22926048, 32623698]; RBP4 [PMID 22926048, 31228551]; RETN [PMID 14671216, 22926048]; RNASEL [PMID 22926048, 24651439].
XRCC5 has its state changed by SGK2 [PMID 22926048, 24204015]; SLC2A1 [PMID 21265952, 22926048, 23615963]; SLC5A1 [PMID 22926048, 23927891]; TNF [PMID 7956951, 20943792, 22926048]; YWHAZ [PMID 22926048, 35945655].
XRCC5 is affected by (-)-epigallocatechin 3-gallate [PMID 31195006]; (-)-quinic acid [PMID 21751221]; (S)-naringenin [PMID 36235125]; 17beta-estradiol [PMID 16514628]; 17beta-hydroxy-17-methylestra-4,9,11-trien-3-one [PMID 17152098]; 2,2'-dithiodiethanol [PMID 22926048]; 4,4'-sulfonyldiphenol [PMID 34186270]; 5-aza-2'-deoxycytidine [PMID 23300844]; Aflatoxin B2 alpha [PMID 30157460]; Arsenic [PMID 19818359]; Arsenic Trioxide [PMID 22521957]; Bisphenol B [PMID 34186270]; Delta(9)-tetrahydrocannabinol [PMID 16039398]; Docetaxel [PMID 20878124]; FR900359 [PMID 37730182]; Glucose [PMID 22926048]; Gold [PMID 36057382]; Resveratrol [PMID 23557933]; afimoxifene [PMID 16514628]; aflatoxin B1 [PMID 27153756]; all-trans-retinoic acid [PMID 20888851]; aristolochic acid A [PMID 33212167]; atrazine [PMID 22378314]; benzo[a]pyrene [PMID 20504355, 27901495, 28461126]; biphenyl-4-amine [PMID 32905825, 33847444].
XRCC5 is affected by bisphenol A [PMID 23227178, 34186270, 36235125, 36572933]; bisphenol F [PMID 34186270]; cadmium atom [PMID 35301059]; caffeine [PMID 31195006, 35688186]; calcitriol [PMID 15951637]; carbonyl cyanide p-trifluoromethoxyphenylhydrazone [PMID 16039398]; cisplatin [PMID 23300844]; cobalt dichloride [PMID 19320972, 19376846]; curcumin [PMID 17596214]; dicrotophos [PMID 28302478]; disodium selenite [PMID 18175754]; doxorubicin [PMID 29803840]; endosulfan [PMID 26722802, 29391264]; enzyme inhibitor [PMID 23301498]; formaldehyde [PMID 20655997]; fulvestrant [PMID 16514628]; hydrogen peroxide [PMID 21751221]; irinotecan [PMID 18927307]; ivermectin [PMID 32959892]; methyl methanesulfonate [PMID 23649840]; methylmercury chloride [PMID 28001369]; ozone [PMID 35430440]; paracetamol [PMID 21420995, 26497421]; picoxystrobin [PMID 33512557]; quercetin [PMID 19207037].
XRCC5 is affected by raloxifene hydrochloride [PMID 16514628]; ribonucleotide; rotenone [PMID 33512557]; trichostatin A [PMID 24935251, 27064363]; triterpene [PMID 18422750]; valproic acid [PMID 23179753, 27188386]; vorinostat [PMID 16928817, 20646843]; wortmannin [PMID 20878124].
XRCC5 is in a complex with PRKDC [PMID 1465419, 8422676, 8486698, 9442054, 12519782, 15377652 and 4 more]; XRCC6 [PMID 1465419, 8422676, 8486698, 9442054, 10783163, 10984620 and 18 more].